Pathway figure: Pathophysiology and multi-target prevention strategies for cyclophosphamide-induced bladder injury
Paper: Pathophysiology and multi-target prevention strategies for cyclophosphamide-induced bladder injury. Xuchang Liu, et al. iScience. 2026 Apr 17;29(4). PMC13091414, F1
Text mining of the figure suggests these Homo sapiens genes: NLRP3, TRPV1, TRIM21, TNF

Caption: Pathway-centered schematic of cyclophosphamide-related bladder injury, highlighting the mechanistic cascade and phenotype continuumCyclophosphamide (CYP) undergoes hepatic metabolism by cytochrome P450 enzymes, producing acrolein, which accumulates in the bladder. Acrolein interacts with proteins, nucleic acids, and glutathione (GSH) in epithelial cells, inducing apoptosis and downregulating tight junction proteins, thereby disrupting the urothelial barrier. This disruption results in GSH depletion and accumulation of reactive oxygen and nitrogen species (ROS/RNS), triggering oxidative stress and disrupting the antioxidant system. Under these conditions, TRIM21-mediated inhibition of nuclear factor erythroid 2-related factor 2 (Nrf2) further activates inflammatory pathways, including NF-κB, NOD-like receptor pyrin domain-containing protein 3 (NLRP3), and the FcRγ-CARD9-γδT-IL-17 axis, thereby promoting immune cell infiltration and increased production of pro-inflammatory mediators. The resulting inflammatory response, along with the upregulation of receptors such as protease-activated receptors (PARs) and transient receptor potential vanilloid 1 (TRPV1), promotes the release of neuropeptides such as substance P (SP) and calcitonin gene-related peptide (CGRP), as well as nerve sprouting, which contribute to peripheral and central sensitization. Simultaneously, dysregulation of sphingosine-1-phosphate (S1P)-Rho kinase/protein kinase C (PKC), purinergic/cholinergic signaling, and nitric oxide (NO) pathways leads to the remodeling of detrusor muscle excitability and abnormal contraction. These structural alterations, including upregulation of connexin 43 (Cx43) junctions, fibrosis, and epithelial proliferation, ultimately result in functional disorders such as hemorrhagic cystitis, interstitial cystitis/bladder pain syndrome (IC/BPS), overactive bladder (OAB), and low-compliance bladder
